A biochemical reaction

## Equation
beta-Carotene + Oxygen <=> 2 Retinal

## Compounds
  Oxygen (C00007, O2)
  Retinal (C00376, C20H28O)
  beta-Carotene (C02094, C40H56)

## Substrate-product pairs
  Retinal / beta-Carotene (RC00912)

## Pathways
  Retinol metabolism (map00830)
  Metabolic pathways (map01100)
  Biosynthesis of cofactors (map01240)

This reaction is beta-carotene:oxygen 15,15'-oxidoreductase (bond-cleaving).
KEGG reaction R00032

## Enzymes
  1.14.99.37 Transferred to (EC 1.13.11.63)

## Orthologs
  beta-carotene 15,15'-dioxygenase (BCMO1, BCDO1, K00515): human BCO1

## Cross-references
  RHEA: 32890
